(8Z,11Z,14Z)-eicosatrienoate + O2 = 10-hydroperoxy-(8Z,11Z,14Z)-eicosatrienoate
Rhea reaction RHEA:51328

Left side:
- (8Z,11Z,14Z)-eicosatrienoate [all-cis-icosa-8,11,14-trienoate]: CHEBI:71589; formula C20H33O2, charge -1; SMILES CCCCC/C=C\C/C=C\C/C=C\CCCCCCC(=O)[O-]
- O2 [dioxygen]: CHEBI:15379; formula O2, charge 0; SMILES O=O
Right side:
- 10-hydroperoxy-(8Z,11Z,14Z)-eicosatrienoate [(8Z,11Z,14Z)-10-hydroperoxyicosatrienoate]: CHEBI:134052; formula C20H33O4, charge -1; SMILES CCCCC/C=C\C/C=C\C(/C=C\CCCCCCC(=O)[O-])OO
Reaction SMILES (left to right): CCCCC/C=C\C/C=C\C/C=C\CCCCCCC(=O)[O-].O=O>>CCCCC/C=C\C/C=C\C(/C=C\CCCCCCC(=O)[O-])OO
Status: approved, chemically balanced.

Enzymes curated in Swiss-Prot (1 proteins, 1 organisms):
- Plexaura homomalla (Black sea rod): Allene oxide synthase-lipoxygenase protein (O16025; physiological direction left-to-right; experimental; PMID:10559269)

Literature: PMID:10559269
